MNXR104682: Triacylglycerol acylhydrolase (18:0/18:1(9Z)/18:4(5Z,9Z,12Z,15Z))

Reaction: 1,2-Diacyl-sn-glycerol (1-octadecanoyl,2-(9Z)-octadecenoyl, 18:0/18:1(9Z)) + Coniferonic acid (18:4(5Z,9Z,12Z,15Z)) = Triacylglycerol (18:0/18:1(9Z)/18:4(5Z,9Z,12Z,15Z)) + H2O
Not balanced or not checked.
Compounds:
- 1,2-Diacyl-sn-glycerol (1-octadecanoyl,2-(9Z)-octadecenoyl, 18:0/18:1(9Z)) (MNXM145575; biggM:12dgr1801819Z)
- Coniferonic acid (18:4(5Z,9Z,12Z,15Z)) (MNXM145806; biggM:ca)
- Triacylglycerol (18:0/18:1(9Z)/18:4(5Z,9Z,12Z,15Z)) (MNXM146638; biggM:tag1801819Z1845Z9Z12Z15Z)
- H2O (WATER; mnx:WATER), H2O, charge 0, SMILES [H]O[H]

The same reaction in each source database:
- BiGG TAGAH1801819Z1845Z9Z12Z15Z (Triacylglycerol acylhydrolase (18:0/18:1(9Z)/18:4(5Z,9Z,12Z,15Z))): 1,2-Diacyl-sn-glycerol (1-octadecanoyl,2-(9Z)-octadecenoyl, 18:0/18:1(9Z)) + Coniferonic acid (18:4(5Z,9Z,12Z,15Z)) = H2O H2O + Triacylglycerol (18:0/18:1(9Z)/18:4(5Z,9Z,12Z,15Z))
- ModelSEED rxn35110 (triacylglycerol acylhydrolase (18:0/18:1(9Z)/18:4(5Z,9Z,12Z,15Z)); R_TAGAH1801819Z1845Z9Z12Z15Z): H2O + Triacylglycerol (18:0/18:1(9Z)/18:4(5Z,9Z,12Z,15Z)) = 1,2-Diacyl-sn-glycerol (1-octadecanoyl,2-(9Z)-octadecenoyl, 18:0/18:1(9Z)) + coniferonic acid (18:4(5Z,9Z,12Z,15Z))
